hsa-miR-379-3p
Organism: Homo sapiens
Identifier: MIMAT0004690

Regulation collected from pathway and interaction resources:
1. HNF4A (Hepatocyte nuclear factor 4-alpha) induces transcription of hsa-miR-379-3p [TransmiR; PMID 23775631]